Organism: Homo sapiens
Source: Surfaceome, functional category of intercellular communication
Parent category: transporter

Members (4):
MFSD8, SLC18A1, SLC18A2, SLC18A3

Category: slc18